Organism: Homo sapiens
Source: UniProt keyword, keyword

Members (14):
- MT1A, MT1B, MT1DP, MT1E, MT1F, MT1G, MT1H, MT1HL1, MT1L, MT1M, MT1X, MT2A, MT3, MT4

Category: Metal-thiolate cluster